Prothioconazole: biotransformation pathway (enviPath, EAWAG-SOIL)

The aerobic route and rate of degradation of phenyl-UL-14C and 3,5-triazole-14C labelled prothioconazole under dark conditions was investigated in two laboratory studies. The first study used a German sandy loam soil (Laacher Hof) and a USA silty clay loam soil (Stanley). Total recovery of radioactivity was >90% AR. CO2 was produced at up to a maximum of 5.9% AR at 90 days. Other volatiles accounted for <0.1% AR. Unextracted radioactivity reached a maximum of 46.2% AR at 120 days. The only major metabolite (i.e. > 10% AR) was prothioconazole-desthio (M04), detected at maximum levels of 20.9% to 42.3% AR. No other major metabolites were detected, although six minor metabolites were detected at levels in the range <0.1 to 5.5% AR. Degradation of the active substance was relatively rapid, with levels of 3.1 and 10.5% AR being detected on day 120 in soils Laacher Hof and Stanley, respectively. The second study used a German silt soil (Höfchen) and a USA loamy sand (Byromville). The study was replicated using both phenyl-UL-14C-labelled and 3,5- triazole-14C-labelled prothioconazole. Total recovery of radioactivity was in the range >90% AR. In the Höfchen soil, CO2 accounted for 10.7% AR from the phenyl-label and 2.0% AR from the triazole-label at 120 days, demonstrating differences in mineralisation from the different radiolabels. In the Byromville soil CO2 levels accounted for 3.0% AR and 0.3% AR at 120 days from the phenyl- and triazole-labels, respectively. Other volatiles did not exceed 0.1% AR at any sampling interval. Unextracted radioactivity reached a maximum of 42% AR (phenyl-label), 78.3% AR (triazole-label) at 120 days in the Höfchen soil; and 40.1 % AR (phenyl-label), 42.6% AR (triazole-label) in the Byromville soil. The major metabolite prothioconazole-desthio reached a maximum level of 46.5% AR at 7 days in the phenyl-labelled Höfchen soil and 49.4% AR at 7 days in the triazolelabelled Höfchen soil. The corresponding values in the Byromville soil were 41.2% AR at 90 days (phenyl-label) and 38.4% AR at 90 days (triazole-label). Another major metabolite (i.e. > 10% AR) named prothioconazole-S-methyl (M01) was detected with maximum levels as follows. Höfchen soil: phenyl-label, 11.3% AR at day 1; triazolelabel, 12.8% AR at day 1. Byromville soil: phenyl-label, 13.7% AR at day 7; triazolelabel, 14.6% AR at day 7. No other major metabolites were detected, although six minor metabolites were detected at levels in the range <2.0 to 3.7% AR during the first 120 days of the study, with levels of one metabolite (prothioconazole-sulfonic acid, M02) reaching 8.3% at 181 days after treatment. Degradation of the active substance was relatively rapid, with <2.0% and 5.6% AR (phenyl- and triazole- labels) and 2.5%, and 10.8% AR (phenyl- and triazole- labels) being detected on day 120 in soils Höfchen and Byromville, respectively.